Organism: Pseudomonas aeruginosa PAO1
Location: Outer Membrane
General function: oxidation-reduction process, cell redox homeostasis, pathogenesis, evasion or tolerance of host immune response
Specific function: oxidoreductase activity, flavin adenine dinucleotide binding, oxidoreductase activity, acting on a sulfur group of donors, NAD(P) as acceptor, dihydrolipoyl dehydrogenase activity

## Gene Ontology
Function: oxidoreductase activity; flavin adenine dinucleotide binding; oxidoreductase activity, acting on a sulfur group of donors, NAD(P) as acceptor; dihydrolipoyl dehydrogenase activity
Process: oxidation-reduction process; cell redox homeostasis; pathogenesis; evasion or tolerance of host immune response

Protein: dihydrolipoamide dehydrogenase Lpd LPD-GLC, L-factor for glycine oxidation system; dihydrolipoamide dehydrogenase (E3 subunit) (lpd, PA1587); also called lpdA